MNXR169285: reaction in the MetaNetX namespace

Reaction: AH2 + O2 + (5S)-hydroxy-(6E,8Z,11Z,14Z)-eicosatetraenoate = A + (5S,15R)-dihydroxy-(6E,8Z,11Z,13E)-eicosatetraenoate + H2O
Not balanced or not checked.

The same reaction in each source database:
- Rhea 48812: (5S)-hydroxy-(6E,8Z,11Z,14Z)-eicosatetraenoate + AH2 + O2 = (5S,15R)-dihydroxy-(6E,8Z,11Z,13E)-eicosatetraenoate + A + H2O
